MNXR163254: Transport of ValSerArg, Extracellular

Reaction: PMF (MNXM01) [side 1] + Valyl-Seryl-Arginine (MNXM744979) [side 1] = PMF (MNXM01) [side 2] + Valyl-Seryl-Arginine (MNXM744979) [side 2]
Mass and charge balanced. Transport between compartments.

The same reaction in each source database:
- BiGG VALSERARGt (Transport of ValSerArg, Extracellular): H+ [cytosol] + Valyl-Seryl-Arginine [cytosol] = H+ [extracellular] + Valyl-Seryl-Arginine [extracellular]
- VMH VALSERARGt: h [extracellular] + Valyl-Seryl-Arginine [extracellular] => h [cytosol] + Valyl-Seryl-Arginine [cytosol]
